Mitochondria generate ATP, by means of the ETC and the oxidative phosphorylation system (OXPHOS)
Study of respiratory chain dysfunction in heart disease. Seyyed Hossein Hassanpour, et al. J Cardiovasc Thorac Res. 2018;10(1):1-13. PMC5913686, F2

Mitochondria generate ATP, by means of the ETC and the oxidative phosphorylation system (OXPHOS). The proteins involved in this process are located in the mitochondrial inner membrane (MIM) and collectively referred to as the respiratory chain (RC) (). Acetyl CoA generated from glycolysis and from fatty acid beta oxidation (FAO) enters the tricarboxylic acid cycle (TCA). The TCA cycle, glycolysis and FAO all generate high energy electrons in the form of NADH (nicotinamide adenine dinucleotide). These electrons are then passed along the ETC in a series of redox reactions. The ETC comprises 5 protein complexes and two shuttles (). NADH passes an electron to complex I (NADH dehydrogenase) and this in turn passes the electron through a shuttle coenzyme Q (Ubiquinone) to complex III (cytochrome b-c1). Another source of high energy electrons for complex III stems from FADH2 which is generated in the TCA cycle by succinate dehydrogenase which is both a TCA cycle component and a component of the ETC complex II. The final common pathway through complex III transfers electrons to another electron carrier, cytochrome C, which in turn passes its electrons to complex IV (cytochrome oxidase). Finally the energy depleted electron (in the form of hydrogen) is accepted by molecular oxygen, completely reducing it to form water. This series of redox reactions releases energy which drives the extrusion of protons outwards through complexes I, III, and IV to create an electrochemical gradient across the inner mitochondrial membrane. This gradient in turn drives the phosphorylation of ADP to ATP by ATP synthase (complex V), . This reaction is reversible and during severe ischaemia large amounts of ATP may be ‘wasted’ in maintaining the electrochemical gradient via the dephosphorylation of ATP. However OXPHOS is not fully efficient and even under physiological conditions some of the energy is dissipated as heat. This is due to proton leak from the inter mitochondrial membrane space into the matrix through uncoupling proteins (UCPs), adenine nucleotide translocase (ANT) or non-specific membrane proton slippage (). This non-ATPase related loss of trans-membrane potential makes ATP production by OXPHOS less efficient (less ATP produced per oxygen molecule consumed). ANT catalyses the exchange of ADP and ATP between cytosol and mitochondria, but it also contributes to proton leak. UCP 2 and UCP3 are found in human cardiac muscle and their expression correlated positively with plasma free fatty acid concentrations. Their activities are increased by reactive oxygen species (ROS) (). Physiological uncoupling of OXPHOS may decrease excessive ROS production and reduce oxidative damage (‘Uncoupling to survive’). Indeed rather than thermogenesis, this may be the major physiological role of uncoupling. Approximately 20%-30% of resting cellular energy expenditure dissipates as heat due to proton leak. In a negative feedback cycle ROS induced uncoupling leads in turn to suppression of ROS production by the ETC (). The decreased trans-membrane potential (ΔѰ) regulates the ETC redox state, which in turn suppresses superoxide anion production by complexes Ⅰ and III. Superoxide production (O2-) is related to electron leak, which is closely interlinked with proton leak regulation. Electron leak can occur when electrons exit the ETC early before their final reduction to water to form superoxide instead. Under experimental conditions a high ΔѰ (or ΔpH) can reverse the electron transport at complex Ⅰ, reducing NAD+ to NADH and forming superoxide. An uncoupling induced decrease in the proton gradient reduces the reverse electron transport and the superoxide production at complex I. Mitochondria are thus both sources (complex Ⅰ and III) and targets of reactive oxygen and nitrogen species (ROS and RNS). Electron slippage at complexes I and III lead to incomplete reduction of molecular oxygen to form superoxide. At non-pathological levels ROS play important functions in cellular signalling. However when oxidative stress is increased the associated mtDNA damage may further enhance ROS production, resulting in a vicious cycle.

Candidate Homo sapiens genes, from OCR of the figure and alias matching: ANKH, UCP2, MTSS1, CCL26, UCP1
